MNXR146737: L-valine:tRNAVal ligase (AMP-forming)

Reaction: diphosphate (MNXM11) + AMP (MNXM728294) + L-Valyl-tRNA(Val) (MNXM741265) = L-valine (MNXM199) + ATP (MNXM3) + a tRNAVal (MNXM90885)
Not balanced or not checked.
Compounds:
- diphosphate (MNXM11; chebi:33019), HO7P2, charge -3, SMILES [H]OP(=O)([O-])OP(=O)([O-])[O-]
- AMP (MNXM728294; chebi:456215), C10H12N5O7P, charge -2, SMILES NC1=NC=NC2=C1N=CN2[C@@H]1O[C@H](COP(=O)([O-])[O-])[C@@H](O)[C@H]1O
- L-Valyl-tRNA(Val) (MNXM741265; keggC:C02554), C25H38N6O17P2*2, charge 0, SMILES [*][C@@H]1O[C@H](CO)[C@@H](OP(=O)(O)OC[C@H]2O[C@@H]([*])[C@H](O)[C@@H]2OP(=O)(O)OC[C@H]2O[C@@H](N3C=NC4=C3N=CN=C4N)[C@H](OC(=O)[C@@H](N)C(C)C)[C@@H]2O)[C@H]1O
- L-valine (MNXM199; chebi:57762), C5H11NO2, charge 0, SMILES CC(C)[C@H]([NH3+])C(=O)[O-]
- ATP (MNXM3; chebi:30616), C10H12N5O13P3, charge -4, SMILES NC1=NC=NC2=C1N=CN2[C@@H]1O[C@H](COP(=O)([O-])OP(=O)([O-])OP(=O)([O-])[O-])[C@@H](O)[C@H]1O
- a tRNAVal (MNXM90885; metacycM:VAL-tRNAs), C28H34N11O21P3*, charge -3, SMILES [*]OP(=O)([O-])OC[C@H]1O[C@@H](N2C=CC(N)=NC2=O)[C@H](O)[C@@H]1OP(=O)([O-])OC[C@H]1O[C@@H](N2C=CC(N)=NC2=O)[C@H](O)[C@@H]1OP(=O)([O-])OC[C@H]1O[C@@H](N2C=NC3=C(N)N=CN=C32)[C@H](O)[C@@H]1O
EC numbers: 6.1.1.9 (valine--tRNA ligase)

The same reaction in each source database:
- KEGG R03665 (L-valine:tRNAVal ligase (AMP-forming)): ATP + L-Valine + tRNA(Val) <=> AMP + Diphosphate + L-Valyl-tRNA(Val)
